Increased, DNA Damage-Repair
Key event 1281, AOP-Wiki

Level of organisation: Cellular
Cell type: eukaryotic cell
Component: process DNA repair (GO:0006281), object deoxyribonucleic acid (CHEBI:16991), action increased
Upstream events: Increase, Oxidative Stress / Activation, PMK-1 P38 MAPK; Increase, DNA strand breaks
Downstream events: Apoptosis; Activation, Apoptosis signaling

Part of:
- NADPH oxidase and P38 MAPK activation leading to reproductive failure in Caenorhabditis elegans (AOP 207, as key event)
- DBDPE-induced DNA strand breaks and LDH activity inhibition leading to population growth rate decline via energy metabolism disrupt and apoptosis (AOP 592, as key event)